UDP-4-amino-alpha-D-fucose + 2-oxoglutarate + ATP = UDP-yelose + ADP + phosphate + H(+)
Rhea reaction RHEA:82775

Left side:
- UDP-4-amino-alpha-D-fucose [UDP-4-ammonio-α-D-fucose(1−)]: CHEBI:232296; formula C15H24N3O15P2, charge -1; SMILES C[C@H]1O[C@H](OP(=O)([O-])OP(=O)([O-])OC[C@H]2O[C@@H](n3ccc(=O)[nH]c3=O)[C@H](O)[C@@H]2O)[C@H](O)[C@@H](O)[C@H]1[NH3+]
- 2-oxoglutarate [2-oxoglutarate(2−)]: CHEBI:16810; formula C5H4O5, charge -2; SMILES O=C([O-])CCC(=O)C(=O)[O-]
- ATP [ATP(4−)]: CHEBI:30616; formula C10H12N5O13P3, charge -4; SMILES Nc1ncnc2c1ncn2[C@@H]1O[C@H](COP(=O)([O-])OP(=O)([O-])OP(=O)([O-])[O-])[C@@H](O)[C@H]1O
Right side:
- UDP-yelose: CHEBI:232297; formula C20H26N3O19P2, charge -3; SMILES C[C@H]1O[C@H](OP(=O)([O-])OP(=O)([O-])OC[C@H]2O[C@@H](n3ccc(=O)[nH]c3=O)[C@H](O)[C@@H]2O)[C@H](O)[C@@H](O)[C@H]1NC(=O)CCC(=O)C(=O)[O-]
- ADP [ADP(3−)]: CHEBI:456216; formula C10H12N5O10P2, charge -3; SMILES Nc1ncnc2c1ncn2[C@@H]1O[C@H](COP(=O)([O-])OP(=O)([O-])[O-])[C@@H](O)[C@H]1O
- phosphate [hydrogenphosphate]: CHEBI:43474; formula HO4P, charge -2; SMILES O=P([O-])([O-])O
- H(+) [hydron]: CHEBI:15378; formula H, charge 1; SMILES [H+]
Reaction SMILES (left to right): C[C@H]1O[C@H](OP(=O)([O-])OP(=O)([O-])OC[C@H]2O[C@@H](N3C=CC(=O)NC3=O)[C@H](O)[C@@H]2O)[C@H](O)[C@@H](O)[C@H]1[NH3+].O=C([O-])CCC(=O)C(=O)[O-].NC1=NC=NC2=C1N=CN2[C@@H]1O[C@H](COP(=O)([O-])OP(=O)([O-])OP(=O)([O-])[O-])[C@@H](O)[C@H]1O>>C[C@H]1O[C@H](OP(=O)([O-])OP(=O)([O-])OC[C@H]2O[C@@H](N3C=CC(=O)NC3=O)[C@H](O)[C@@H]2O)[C@H](O)[C@@H](O)[C@H]1NC(=O)CCC(=O)C(=O)[O-].NC1=NC=NC2=C1N=CN2[C@@H]1O[C@H](COP(=O)([O-])OP(=O)([O-])[O-])[C@@H](O)[C@H]1O.O=P([O-])([O-])O.[H+]
Status: approved, chemically balanced.
Cross-references: MetaCyc RXN-18326

Enzymes curated in Swiss-Prot (1 proteins, 1 organisms):
- Bacillus cereus (strain ATCC 14579 / DSM 31 / CCUG 7414 / JCM 2152 / NBRC 15305 / NCIMB 9373 / NCTC 2599 / NRRL B-3711): pyl, UDP-2-acetamido-4-amino-2,4,6-trideoxy-alpha-D-galactose--2-oxoglutarate ligase (Q814Z5; experimental; PMID:25368324)

Literature: PMID:25368324
